EC 3.4.22.51: cruzipain (BRENDA) (part 4 of 5)
Reaction: broad endopeptidase specificity similar to that of cathepsin L

IC50 (continued):
- 0.15 mM for 2-(N-benzylidenehydrazino)-4-trifluoromethylpyrimidine (above 0.15 mM); Trypanosoma cruzi [Zanatta 2008]
- 1.41 mM for N-[4-methyl-3-(piperidin-1-ylsulfonyl)phenyl]-4-oxo-4-(3-phenyl-4,5-dihydro-1H-pyrazol-1-yl)butanamide (23°C, pH 6.5); Trypanosoma cruzi [Herrera-Mayorga 2019]

KM:
- 0.000065 mM for 2-aminobenzoyl-LGMISLMKRPQ-N-(2,4-dinitrophenyl)ethylenediamine (with 0.06 mM heparan sulfate); Trypanosoma cruzi [Lima 2002]
- 0.00012 mM for 2-aminobenzoyl-LGMISLMKRPQ-N-(2,4-dinitrophenyl)ethylenediamine; Trypanosoma cruzi [Lima 2002]
- 0.0003 mM for 2-aminobenzoic acid-KLRFSKQ-N-(2,4-dinitrophenyl)ethylenediamine (recombinant form without C-terminal extension); Trypanosoma cruzi [Judice 2001]
- 0.00054 mM for benzyloxycarbonyl-Phe-Arg-7-amido-4-methylcoumarin (pH 9.0, 25°C, wild-type enzyme); Trypanosoma cruzi [Zhai 2018]
- 0.00056 mM for benzyloxycarbonyl-Phe-Arg-7-amido-4-methylcoumarin (pH 8.5, 25°C, wild-type enzyme); Trypanosoma cruzi [Zhai 2018]
- 0.0006 mM for benzoyl-Phe-Arg-7-amido-4-methylcoumarin (recombinant form without C-terminal extension); Trypanosoma cruzi [Judice 2001]
- 0.00061 mM for benzyloxycarbonyl-Phe-Arg-7-amido-4-methylcoumarin (pH 8.0, 25°C, wild-type enzyme); Trypanosoma cruzi [Zhai 2018]
- 0.00062 mM for benzyloxycarbonyl-Phe-Arg-7-amido-4-methylcoumarin (pH 7.5, 25°C, wild-type enzyme); Trypanosoma cruzi [Zhai 2018]
- 0.00068 mM for benzyloxycarbonyl-Phe-Arg-7-amido-4-methylcoumarin (pH 7.0, 25°C, wild-type enzyme); Trypanosoma cruzi [Zhai 2018]
- 0.0007 mM for benzyloxycarbonyl-Phe-Arg-7-amido-4-methylcoumarin (pH 6.5, 25°C, wild-type enzyme); Trypanosoma cruzi [Zhai 2018]
- 0.00077 mM for benzyloxycarbonyl-Phe-Arg-7-amido-4-methylcoumarin (pH 9.5, 25°C, wild-type enzyme); Trypanosoma cruzi [Zhai 2018]
- 0.0008 mM for benzyloxycarbonyl-Phe-Arg-aminomethyl coumarin (truncated enzyme); Trypanosoma cruzi [Eakin 1993]
- 0.00087 mM for benzyloxycarbonyl-Phe-Arg-7-amido-4-methylcoumarin (pH 5.6, 25°C, wild-type enzyme); Trypanosoma cruzi [Zhai 2018]
- 0.00088 mM for benzyloxycarbonyl-Phe-Arg-7-amido-4-methylcoumarin (pH 6.0, 25°C, wild-type enzyme); Trypanosoma cruzi [Zhai 2018]
- 0.00095 mM for 2-aminobenzoyl-RRF-(2,4-dinitrophenyl)-epsilon-NH2-lysine-OH (37°C, pH 5.5); Trypanosoma cruzi [Judice 2004]
- 0.00096 mM for benzyloxycarbonyl-Phe-Arg-aminomethyl coumarin; Trypanosoma cruzi [Eakin 1993]
- 0.001 mM for 2-aminobenzoic acid-KLRFSKQ-N-(2,4-dinitrophenyl)ethylenediamine; Trypanosoma cruzi [Judice 2001]
- 0.001 mM for Ac-Phe-Arg-7-amido-4-methylcoumarin; Trypanosoma cruzi [Fricker 2008]
- 0.001 mM for benzoyl-Tyr-Arg-7-amido-4-methylcoumarin; Trypanosoma cruzi [Gillmor 1997]
- 0.0011 mM for benzyloxycarbonyl-FR-aminomethyl coumarin (pH 6.3, 37°C); Trypanosoma cruzi [Alves 2001]
- 0.0012 mM for benzoyl-Phe-Arg-7-amido-4-methylcoumarin (pH 6.3, 37°C); Trypanosoma cruzi [Alves 2001]
- 0.0013 mM for 2-aminobenzoyl-FRA-(2,4-dinitrophenyl)-epsilon-NH2-lysine-NH2 (37°C, pH 5.5); Trypanosoma cruzi [Judice 2004]
- 0.0013 mM for benzyloxycarbonyl-Phe-Arg-7-amido-4-methylcoumarin (pH 5.0, 25°C, wild-type enzyme); Trypanosoma cruzi [Zhai 2018]
- 0.0016 mM for benzyloxycarbonyl-Phe-Arg-7-amido-4-methylcoumarin (pH 7.5, 25°C, mutant enzyme E208A); Trypanosoma cruzi [Zhai 2018]
- 0.0017 mM for benzoyl-Phe-Arg-7-amido-4-methylcoumarin; Trypanosoma cruzi [Judice 2001]
- 0.0019 mM for benzyloxycarbonyl-Phe-Arg-7-amido-4-methylcoumarin (pH 4.1, 25°C, wild-type enzyme); Trypanosoma cruzi [Zhai 2018]
- 0.0021 mM for N-alpha-benzyloxy-carbonyl-L-phenylalanyl-L-alanine-(7-amido-4-methylcoumarin) (37°C, pH 6.5); Trypanosoma cruzi [Polticelli 2005]
- 0.0021 mM for N-alpha-benzyloxycarbonyl-L-tyrosyl-L-alanine-(7-amido-4-methylcoumarin) (37°C, pH 6.5); Trypanosoma cruzi [Polticelli 2005]
- 0.0021 mM for o-aminobenzoyl-HLRFSKQ-N-(2,4-dinitrophenyl)-ethylenediamine; Trypanosoma cruzi [dos Reis 2006]
- 0.0022 mM for o-aminobenzoyl-KLRFSKQ-N-(2,4-dinitrophenyl)-ethylenediamine; Trypanosoma cruzi [dos Reis 2006]
- 0.0023 mM for 2-aminobenzoyl-Phe-Arg-(2,4-dinitrophenyl)-epsilon-NH2-lysine-Trp-OH (37°C, pH 5.5); Trypanosoma cruzi [Judice 2004]
- 0.0025 mM for benzyloxycarbonyl-Phe-Arg-7-amido-4-methylcoumarin (pH 4.4, 25°C, wild-type enzyme); Trypanosoma cruzi [Zhai 2018]
- 0.0025 mM for N-alpha-benzyloxycarbonyl-L-arginyl-L-alanine-(7-amido-4-methylcoumarin) (37°C, pH 6.5); Trypanosoma cruzi [Polticelli 2005]
- 0.0028 mM for o-aminobenzoyl-KLFFSKQ-N-(2,4-dinitrophenyl)-ethylenediamine; Trypanosoma cruzi [dos Reis 2006]
- 0.0029 mM for benzyloxycarbonyl-Arg-Arg-7-amido-4-methylcoumarin (pH 8.5, 25°C, wild-type enzyme); Trypanosoma cruzi [Zhai 2018]
- 0.003 mM for benzyloxycarbonyl-Phe-Arg-aminomethyl coumarin (pH 4.5, 25°C); Trypanosoma cruzi [Salvati 2001]
- 0.0032 mM for benzyloxycarbonyl-Phe-Arg-aminomethyl coumarin (pH 8.5, 40°C); Trypanosoma cruzi [Salvati 2001]
- 0.0032 mM for o-aminobenzoyl-KRRFSKQ-N-(2,4-dinitrophenyl)-ethylenediamine; Trypanosoma cruzi [dos Reis 2006]
- 0.0035 mM for 2-aminobenzoyl-FRA-(2,4-dinitrophenyl)-epsilon-NH2-lysine-OH (37°C, pH 5.5); Trypanosoma cruzi [Judice 2004]
- 0.0036 mM for 2-aminobenzoyl-Phe-Arg-(2,4-dinitrophenyl)-epsilon-NH2-lysine-Pro-OH (37°C, pH 5.5); Trypanosoma cruzi [Judice 2004]
- 0.0036 mM for benzyloxycarbonyl-Arg-Arg-7-amido-4-methylcoumarin (pH 9.0, 25°C, wild-type enzyme); Trypanosoma cruzi [Zhai 2018]
- 0.0036 mM for o-aminobenzoyl-LLRFSKQ-N-(2,4-dinitrophenyl)-ethylenediamine; Trypanosoma cruzi [dos Reis 2006]
- 0.0037 mM for benzyloxycarbonyl-Arg-Arg-7-amido-4-methylcoumarin (pH 7.5, 25°C, wild-type enzyme); Trypanosoma cruzi [Zhai 2018]
- 0.0038 mM for o-aminobenzoyl-KLRLSKQ-N-(2,4-dinitrophenyl)-ethylenediamine; Trypanosoma cruzi [dos Reis 2006]
- 0.0039 mM for 2-aminobenzoyl-FRF-(2,4-dinitrophenyl)-epsilon-NH2-lysine-OH (37°C, pH 5.5); Trypanosoma cruzi [Judice 2004]
- 0.004 mM for o-aminobenzoyl-KLRFAKQ-N-(2,4-dinitrophenyl)-ethylenediamine; Trypanosoma cruzi [dos Reis 2006]
- 0.0041 mM for benzyloxycarbonyl-Arg-Arg-7-amido-4-methylcoumarin (pH 9.5, 25°C, wild-type enzyme); Trypanosoma cruzi [Zhai 2018]
- 0.0043 mM for benzyloxycarbonyl-Arg-Arg-7-amido-4-methylcoumarin (pH 8.0, 25°C, wild-type enzyme); Trypanosoma cruzi [Zhai 2018]
- 0.0044 mM for o-aminobenzoyl-ALRFSKQ-N-(2,4-dinitrophenyl)-ethylenediamine; Trypanosoma cruzi [dos Reis 2006]
- 0.0046 mM for benzyloxycarbonyl-Arg-Arg-7-amido-4-methylcoumarin (pH 7.0, 25°C, wild-type enzyme); Trypanosoma cruzi [Zhai 2018]
- 0.0046 mM for o-aminobenzoyl-KLRFFKQ-N-(2,4-dinitrophenyl)-ethylenediamine; Trypanosoma cruzi [dos Reis 2006]
- 0.0046 mM for o-aminobenzoyl-KLRFSRQ-N-(2,4-dinitrophenyl)-ethylenediamine; Trypanosoma cruzi [dos Reis 2006]
- 0.0051 mM for o-aminobenzoyl-KFRFSKQ-N-(2,4-dinitrophenyl)-ethylenediamine; Trypanosoma cruzi [dos Reis 2006]
- 0.0051 mM for o-aminobenzoyl-KLRFAKQ-N-(2,4-dinitrophenyl)-ethylenediamine; Trypanosoma cruzi [dos Reis 2006]
- 0.0052 mM for benzyloxycarbonyl-Phe-Arg-7-amido-4-methylcoumarin (pH 3.5, 25°C, wild-type enzyme); Trypanosoma cruzi [Zhai 2018]
- 0.0058 mM for epsilon-NH2(capryl)-L-(SBzl)C-7-amido-4-methylcoumarin; Trypanosoma cruzi [dos Reis 2006]
- 0.006 mM for o-aminobenzoyl-KARFSKQ-N-(2,4-dinitrophenyl)-ethylenediamine; Trypanosoma cruzi [dos Reis 2006]
- 0.0066 mM for benzyloxycarbonyl-Arg-Arg-7-amido-4-methylcoumarin (pH 6.5, 25°C, wild-type enzyme); Trypanosoma cruzi [Zhai 2018]
- 0.0073 mM for o-aminobenzoyl-KLRFSKQ-N-(2,4-dinitrophenyl)-ethylenediamine; Trypanosoma cruzi [dos Reis 2006]
- 0.0078 mM for o-aminobenzoyl-KLRFSPQ-N-(2,4-dinitrophenyl)-ethylenediamine; Trypanosoma cruzi [dos Reis 2006]
- 0.0079 mM for o-aminobenzoyl-KLKFSKQ-N-(2,4-dinitrophenyl)-ethylenediamine; Trypanosoma cruzi [dos Reis 2006]
- 0.0079 mM for o-aminobenzoyl-KLRFPKQ-N-(2,4-dinitrophenyl)-ethylenediamine; Trypanosoma cruzi [dos Reis 2006]
- 0.01-0.015 mM for benzoyl-Phe-Arg-7-amido-4-methylcoumarin; Trypanosoma cruzi [Gillmor 1997]
- 0.011 mM for benzyloxycarbonyl-Arg-Arg-7-amido-4-methylcoumarin (pH 6.0, 25°C, wild-type enzyme); Trypanosoma cruzi [Zhai 2018]
- 0.011 mM for N-carbobenzoxy-Arg-Arg-2-(4-methoxy)-naphthylamide; Trypanosoma cruzi [Cazzulo 1990]
- 0.0114 mM for o-aminobenzoyl-KLGFSKQ-N-(2,4-dinitrophenyl)-ethylenediamine; Trypanosoma cruzi [dos Reis 2006]
- 0.0117 mM for o-aminobenzoyl-KPRFSKQ-N-(2,4-dinitrophenyl)-ethylenediamine; Trypanosoma cruzi [dos Reis 2006]
- 0.0119 mM for benzoyl-RR-aminomethyl coumarin (pH 6.3, 37°C); Trypanosoma cruzi [Alves 2001]
- 0.012 mM for benzyloxycarbonyl-Arg-Arg-7-amido-4-methylcoumarin (pH 9.9, 25°C, wild-type enzyme); Trypanosoma cruzi [Zhai 2018]
- 0.0132 mM for o-aminobenzoyl-KLRRSKQ-N-(2,4-dinitrophenyl)-ethylenediamine; Trypanosoma cruzi [dos Reis 2006]
- 0.017 mM for benzyloxycarbonyl-Arg-Arg-7-amido-4-methylcoumarin (pH 5.5, 25°C, wild-type enzyme); Trypanosoma cruzi [Zhai 2018]
- 0.019 mM for 2-aminobenzoyl-ARF-(2,4-dinitrophenyl)-epsilon-NH2-lysine-OH (37°C, pH 5.5); Trypanosoma cruzi [Judice 2004]
- 0.028 mM for azocasein (pH 4.5, 25°C); Trypanosoma cruzi [Salvati 2001]
- 0.028 mM for benzyloxycarbonyl-Arg-Arg-7-amido-4-methylcoumarin (pH 5.0, 25°C, wild-type enzyme); Trypanosoma cruzi [Zhai 2018]
- 0.029 mM for azocasein (pH 8.5, 40°C); Trypanosoma cruzi [Salvati 2001]
- 0.033 mM for N-carbobenzoxy-VVR-4-nitroanilide (pH 9); Trypanosoma cruzi [Cazzulo 1996, Cazzulo 1997]
- 0.038 mM for benzyloxycarbonyl-Arg-Ala-7-amido-4-methylcoumarin (pH 7.5, 25°C, wild-type enzyme); Trypanosoma cruzi [Zhai 2018]
- 0.043 mM for benzoyl-His-Arg-7-amido-4-methylcoumarin (pH 6.3, 37°C); Trypanosoma cruzi [Alves 2001]
- 0.045 mM for benzyloxycarbonyl-Arg-Arg-7-amido-4-methylcoumarin (pH 7.5, 25°C, mutant enzyme E208A); Trypanosoma cruzi [Zhai 2018]
- 0.056 mM for benzyloxycarbonyl-Arg-Arg-7-amido-4-methylcoumarin (pH 4.4, 25°C, wild-type enzyme); Trypanosoma cruzi [Zhai 2018]
- 0.066 mM for benzoyl-PFR-4-nitroanilide; Trypanosoma cruzi [Cazzulo 1996, Cazzulo 1997]
- 0.068 mM for benzyloxycarbonyl-Arg-Arg-7-amido-4-methylcoumarin (pH 4.1, 25°C, wild-type enzyme); Trypanosoma cruzi [Zhai 2018]
- 0.078 mM for benzyloxycarbonyl-Arg-Arg-7-amido-4-methylcoumarin (pH 3.5, 25°C, wild-type enzyme); Trypanosoma cruzi [Zhai 2018]
- 0.163 mM for benzyloxycarbonyl-Arg-Ala-7-amido-4-methylcoumarin (pH 7.5, 25°C, mutant enzyme E208A); Trypanosoma cruzi [Zhai 2018]

kcat:
- 0.017 s-1 for benzyloxycarbonyl-Arg-Ala-7-amido-4-methylcoumarin (pH 7.5, 25°C, mutant enzyme E208A); Trypanosoma cruzi [Zhai 2018]
- 0.025 s-1 for 2-aminobenzoyl-LGMISLMKRPQ-N-(2,4-dinitrophenyl)ethylenediamine; Trypanosoma cruzi [Lima 2002]
- 0.0433 s-1 for benzoyl-Phe-Arg-7-amido-4-methylcoumarin; Trypanosoma cruzi [Judice 2001]
- 0.055 s-1 for benzoyl-Phe-Arg-7-amido-4-methylcoumarin (recombinant form without C-terminal extension); Trypanosoma cruzi [Judice 2001]
- 0.0583 s-1 for 2-aminobenzoyl-LGMISLMKRPQ-N-(2,4-dinitrophenyl)ethylenediamine (with 0.06 mM heparan sulfate); Trypanosoma cruzi [Lima 2002]
- 0.0683 s-1 for 2-aminobenzoic acid-KLRFSKQ-N-(2,4-dinitrophenyl)ethylenediamine (recombinant form without C-terminal extension); Trypanosoma cruzi [Judice 2001]
- 0.0783 s-1 for benzoyl-RR-aminomethyl coumarin; Trypanosoma cruzi [Alves 2001]
- 0.08 s-1 for 2-aminobenzoic acid-KLRFSKQ-N-(2,4-dinitrophenyl)ethylenediamine; Trypanosoma cruzi [Judice 2001]
- 0.0805 s-1 for N-carbobenzoxy-Arg-Arg-2-(4-methoxy)-naphthylamide; Trypanosoma cruzi [Cazzulo 1990]
- 0.1 s-1 for 2-aminobenzoyl-ARF-(2,4-dinitrophenyl)-epsilon-NH2-lysine-OH (37°C, pH 5.5); Trypanosoma cruzi [Judice 2004]
- 0.1 s-1 for benzyloxycarbonyl-Arg-Arg-7-amido-4-methylcoumarin (pH 3.5, 25°C, wild-type enzyme); Trypanosoma cruzi [Zhai 2018]
- 0.13 s-1 for 2-aminobenzoyl-RRF-(2,4-dinitrophenyl)-epsilon-NH2-lysine-OH (37°C, pH 5.5); Trypanosoma cruzi [Judice 2004]
- 0.13 s-1 for N-alpha-benzyloxycarbonyl-L-tyrosyl-L-alanine-(7-amido-4-methylcoumarin) (37°C, pH 6.5); Trypanosoma cruzi [Polticelli 2005]
- 0.14 s-1 for N-alpha-benzyloxy-carbonyl-L-phenylalanyl-L-alanine-(7-amido-4-methylcoumarin) (37°C, pH 6.5); Trypanosoma cruzi [Polticelli 2005]
- 0.15 s-1 for N-alpha-benzyloxycarbonyl-L-arginyl-L-alanine-(7-amido-4-methylcoumarin) (37°C, pH 6.5); Trypanosoma cruzi [Polticelli 2005]
- 0.158 s-1 for benzyloxycarbonyl-FR-aminomethyl coumarin; Trypanosoma cruzi [Alves 2001]
- 0.172 s-1 for benzoyl-His-Arg-7-amido-4-methylcoumarin; Trypanosoma cruzi [Alves 2001]
- 0.193 s-1 for benzoyl-Phe-Arg-7-amido-4-methylcoumarin; Trypanosoma cruzi [Alves 2001]
- 0.27 s-1 for benzyloxycarbonyl-Arg-Arg-7-amido-4-methylcoumarin (pH 7.5, 25°C, mutant enzyme E208A); Trypanosoma cruzi [Zhai 2018]
- 0.4 s-1 for benzyloxycarbonyl-Arg-Arg-7-amido-4-methylcoumarin (pH 4.1, 25°C, wild-type enzyme); Trypanosoma cruzi [Zhai 2018]
- 0.5 s-1 for o-aminobenzoyl-KPRFSKQ-N-(2,4-dinitrophenyl)-ethylenediamine; Trypanosoma cruzi [dos Reis 2006]
- 0.7 s-1 for benzyloxycarbonyl-Arg-Arg-7-amido-4-methylcoumarin (pH 4.4, 25°C, wild-type enzyme); Trypanosoma cruzi [Zhai 2018]
- 0.89 s-1 for benzyloxycarbonyl-Arg-Ala-7-amido-4-methylcoumarin (pH 7.5, 25°C, wild-type enzyme); Trypanosoma cruzi [Zhai 2018]
- 1.3 s-1 for o-aminobenzoyl-KARFSKQ-N-(2,4-dinitrophenyl)-ethylenediamine; Trypanosoma cruzi [dos Reis 2006]
- 1.4 s-1 for 2-aminobenzoyl-Phe-Arg-(2,4-dinitrophenyl)-epsilon-NH2-lysine-Pro-OH (37°C, pH 5.5); Trypanosoma cruzi [Judice 2004]
- 1.9 s-1 for benzyloxycarbonyl-Arg-Arg-7-amido-4-methylcoumarin (pH 5.0, 25°C, wild-type enzyme); Trypanosoma cruzi [Zhai 2018]
- 1.9 s-1 for o-aminobenzoyl-KFRFSKQ-N-(2,4-dinitrophenyl)-ethylenediamine; Trypanosoma cruzi [dos Reis 2006]
- 1.9 s-1 for o-aminobenzoyl-KLRRSKQ-N-(2,4-dinitrophenyl)-ethylenediamine; Trypanosoma cruzi [dos Reis 2006]
- 10.8 s-1 for epsilon-NH2(capryl)-L-(SBzl)C-7-amido-4-methylcoumarin; Trypanosoma cruzi [dos Reis 2006]
- 12.5 s-1 for o-aminobenzoyl-KLRFSRQ-N-(2,4-dinitrophenyl)-ethylenediamine; Trypanosoma cruzi [dos Reis 2006]
- 13 s-1 for benzyloxycarbonyl-Phe-Arg-7-amido-4-methylcoumarin (pH 3.5, 25°C, wild-type enzyme); Trypanosoma cruzi [Zhai 2018]
- 13 s-1 for benzyloxycarbonyl-Phe-Arg-7-amido-4-methylcoumarin (pH 4.1, 25°C, wild-type enzyme); Trypanosoma cruzi [Zhai 2018]
- 13 s-1 for benzyloxycarbonyl-Phe-Arg-7-amido-4-methylcoumarin (pH 9.5, 25°C, wild-type enzyme); Trypanosoma cruzi [Zhai 2018]
- 13.5 s-1 for benzyloxycarbonyl-Phe-Arg-7-amido-4-methylcoumarin (pH 6.0, 25°C, wild-type enzyme); Trypanosoma cruzi [Zhai 2018]
- 13.5 s-1 for benzyloxycarbonyl-Phe-Arg-7-amido-4-methylcoumarin (pH 6.5, 25°C, wild-type enzyme); Trypanosoma cruzi [Zhai 2018]
- 13.6 s-1 for benzyloxycarbonyl-Phe-Arg-7-amido-4-methylcoumarin (pH 5.6, 25°C, wild-type enzyme); Trypanosoma cruzi [Zhai 2018]
- 13.9 s-1 for o-aminobenzoyl-KLRFSPQ-N-(2,4-dinitrophenyl)-ethylenediamine; Trypanosoma cruzi [dos Reis 2006]
- 14 s-1 for benzyloxycarbonyl-Phe-Arg-7-amido-4-methylcoumarin (pH 4.4, 25°C, wild-type enzyme); Trypanosoma cruzi [Zhai 2018]
- 14 s-1 for benzyloxycarbonyl-Phe-Arg-7-amido-4-methylcoumarin (pH 7.0, 25°C, wild-type enzyme); Trypanosoma cruzi [Zhai 2018]
- 14 s-1 for benzyloxycarbonyl-Phe-Arg-7-amido-4-methylcoumarin (pH 9.0, 25°C, wild-type enzyme); Trypanosoma cruzi [Zhai 2018]
- 14.1 s-1 for benzyloxycarbonyl-Phe-Arg-7-amido-4-methylcoumarin (pH 5.0, 25°C, wild-type enzyme); Trypanosoma cruzi [Zhai 2018]
- 14.2 s-1 for o-aminobenzoyl-KLKFSKQ-N-(2,4-dinitrophenyl)-ethylenediamine; Trypanosoma cruzi [dos Reis 2006]
- 15 s-1 for benzyloxycarbonyl-Phe-Arg-7-amido-4-methylcoumarin (pH 8.5, 25°C, wild-type enzyme); Trypanosoma cruzi [Zhai 2018]
- 15.2 s-1 for o-aminobenzoyl-KLRFAKQ-N-(2,4-dinitrophenyl)-ethylenediamine; Trypanosoma cruzi [dos Reis 2006]
- 16 s-1 for benzyloxycarbonyl-Phe-Arg-7-amido-4-methylcoumarin (pH 8.0, 25°C, wild-type enzyme); Trypanosoma cruzi [Zhai 2018]
- 17 s-1 for benzyloxycarbonyl-Phe-Arg-7-amido-4-methylcoumarin (pH 7.5, 25°C, wild-type enzyme); Trypanosoma cruzi [Zhai 2018]
- 2.16 s-1 for benzyloxycarbonyl-Phe-Arg-aminomethyl coumarin (truncated enzyme); Trypanosoma cruzi [Eakin 1993]
- 2.5 s-1 for o-aminobenzoyl-KLFFSKQ-N-(2,4-dinitrophenyl)-ethylenediamine; Trypanosoma cruzi [dos Reis 2006]
- 2.8 s-1 for o-aminobenzoyl-KLRFPKQ-N-(2,4-dinitrophenyl)-ethylenediamine; Trypanosoma cruzi [dos Reis 2006]
- 2.9 s-1 for 2-aminobenzoyl-FRF-(2,4-dinitrophenyl)-epsilon-NH2-lysine-OH (37°C, pH 5.5); Trypanosoma cruzi [Judice 2004]
- 21 s-1 for benzyloxycarbonyl-Phe-Arg-7-amido-4-methylcoumarin (pH 7.5, 25°C, mutant enzyme E208A); Trypanosoma cruzi [Zhai 2018]
- 3.4 s-1 for 2-aminobenzoyl-Phe-Arg-(2,4-dinitrophenyl)-epsilon-NH2-lysine-Trp-OH (37°C, pH 5.5); Trypanosoma cruzi [Judice 2004]
- 3.7 s-1 for benzyloxycarbonyl-Arg-Arg-7-amido-4-methylcoumarin (pH 5.5, 25°C, wild-type enzyme); Trypanosoma cruzi [Zhai 2018]
- 4.2 s-1 for 2-aminobenzoyl-FRA-(2,4-dinitrophenyl)-epsilon-NH2-lysine-NH2 (37°C, pH 5.5); Trypanosoma cruzi [Judice 2004]
- 4.3 s-1 for o-aminobenzoyl-KLRFSKQ-N-(2,4-dinitrophenyl)-ethylenediamine; Trypanosoma cruzi [dos Reis 2006]
- 4.49 s-1 for benzyloxycarbonyl-Phe-Arg-aminomethyl coumarin; Trypanosoma cruzi [Eakin 1993]
- 4.5 s-1 for o-aminobenzoyl-ALRFSKQ-N-(2,4-dinitrophenyl)-ethylenediamine; Trypanosoma cruzi [dos Reis 2006]
- 5.5 s-1 for 2-aminobenzoyl-FRA-(2,4-dinitrophenyl)-epsilon-NH2-lysine-OH (37°C, pH 5.5); Trypanosoma cruzi [Judice 2004]
- 5.6 s-1 for o-aminobenzoyl-HLRFSKQ-N-(2,4-dinitrophenyl)-ethylenediamine; Trypanosoma cruzi [dos Reis 2006]
- 5.6 s-1 for o-aminobenzoyl-KLGFSKQ-N-(2,4-dinitrophenyl)-ethylenediamine; Trypanosoma cruzi [dos Reis 2006]
- 5.8 s-1 for benzyloxycarbonyl-Arg-Arg-7-amido-4-methylcoumarin (pH 9.5, 25°C, wild-type enzyme); Trypanosoma cruzi [Zhai 2018]
- 5.8 s-1 for benzyloxycarbonyl-Arg-Arg-7-amido-4-methylcoumarin (pH 9.9, 25°C, wild-type enzyme); Trypanosoma cruzi [Zhai 2018]
- 5.9 s-1 for benzyloxycarbonyl-Arg-Arg-7-amido-4-methylcoumarin (pH 6.0, 25°C, wild-type enzyme); Trypanosoma cruzi [Zhai 2018]
- 6.7 s-1 for o-aminobenzoyl-LLRFSKQ-N-(2,4-dinitrophenyl)-ethylenediamine; Trypanosoma cruzi [dos Reis 2006]
- 6.9 s-1 for benzyloxycarbonyl-Arg-Arg-7-amido-4-methylcoumarin (pH 6.5, 25°C, wild-type enzyme); Trypanosoma cruzi [Zhai 2018]
- 6.9 s-1 for benzyloxycarbonyl-Arg-Arg-7-amido-4-methylcoumarin (pH 8.5, 25°C, wild-type enzyme); Trypanosoma cruzi [Zhai 2018]
- 6.9 s-1 for o-aminobenzoyl-KLRFSKQ-N-(2,4-dinitrophenyl)-ethylenediamine; Trypanosoma cruzi [dos Reis 2006]
- 7.1 s-1 for benzyloxycarbonyl-Arg-Arg-7-amido-4-methylcoumarin (pH 9.0, 25°C, wild-type enzyme); Trypanosoma cruzi [Zhai 2018]
- 7.2 s-1 for benzyloxycarbonyl-Arg-Arg-7-amido-4-methylcoumarin (pH 7.5, 25°C, wild-type enzyme); Trypanosoma cruzi [Zhai 2018]
- 7.4 s-1 for benzyloxycarbonyl-Arg-Arg-7-amido-4-methylcoumarin (pH 7.0, 25°C, wild-type enzyme); Trypanosoma cruzi [Zhai 2018]
- 7.7 s-1 for o-aminobenzoyl-KRRFSKQ-N-(2,4-dinitrophenyl)-ethylenediamine; Trypanosoma cruzi [dos Reis 2006]
- 8 s-1 for benzyloxycarbonyl-Arg-Arg-7-amido-4-methylcoumarin (pH 8.0, 25°C, wild-type enzyme); Trypanosoma cruzi [Zhai 2018]
- 8.2 s-1 for o-aminobenzoyl-KLRFAKQ-N-(2,4-dinitrophenyl)-ethylenediamine; Trypanosoma cruzi [dos Reis 2006]
- 9.1 s-1 for o-aminobenzoyl-KLRLSKQ-N-(2,4-dinitrophenyl)-ethylenediamine; Trypanosoma cruzi [dos Reis 2006]
- 9.7 s-1 for o-aminobenzoyl-KLRFFKQ-N-(2,4-dinitrophenyl)-ethylenediamine; Trypanosoma cruzi [dos Reis 2006]

kcat/KM:
- 0.2 mM-1 s-1 for benzyloxycarbonyl-Arg-Ala-7-amido-4-methylcoumarin (pH 7.5, 25°C, mutant enzyme E208A); Trypanosoma cruzi [Zhai 2018]
- 1.2 mM-1 s-1 for benzyloxycarbonyl-Arg-Arg-7-amido-4-methylcoumarin (pH 3.5, 25°C, wild-type enzyme); Trypanosoma cruzi [Zhai 2018]
- 100 mM-1 s-1 for benzyloxycarbonyl-Arg-Arg-7-amido-4-methylcoumarin (pH 6.5, 25°C, wild-type enzyme); Trypanosoma cruzi [Zhai 2018]
- 1100 mM-1 s-1 for benzyloxycarbonyl-Phe-Arg-7-amido-4-methylcoumarin (pH 5.0, 25°C, wild-type enzyme); Trypanosoma cruzi [Zhai 2018]
- 13 mM-1 s-1 for benzyloxycarbonyl-Arg-Arg-7-amido-4-methylcoumarin (pH 4.4, 25°C, wild-type enzyme); Trypanosoma cruzi [Zhai 2018]
- 13000 mM-1 s-1 for benzyloxycarbonyl-Phe-Arg-7-amido-4-methylcoumarin (pH 7.5, 25°C, mutant enzyme E208A); Trypanosoma cruzi [Zhai 2018]
- 150 mM-1 s-1 for benzyloxycarbonyl-Arg-Arg-7-amido-4-methylcoumarin (pH 9.5, 25°C, wild-type enzyme); Trypanosoma cruzi [Zhai 2018]
- 1500 mM-1 s-1 for benzyloxycarbonyl-Phe-Arg-7-amido-4-methylcoumarin (pH 6.0, 25°C, wild-type enzyme); Trypanosoma cruzi [Zhai 2018]
- 1500 mM-1 s-1 for benzyloxycarbonyl-Phe-Arg-7-amido-4-methylcoumarin (pH 9.5, 25°C, wild-type enzyme); Trypanosoma cruzi [Zhai 2018]
- 160 mM-1 s-1 for benzyloxycarbonyl-Arg-Arg-7-amido-4-methylcoumarin (pH 7.0, 25°C, wild-type enzyme); Trypanosoma cruzi [Zhai 2018]
- 1600 mM-1 s-1 for benzyloxycarbonyl-Phe-Arg-7-amido-4-methylcoumarin (pH 5.6, 25°C, wild-type enzyme); Trypanosoma cruzi [Zhai 2018]
- 190 mM-1 s-1 for benzyloxycarbonyl-Arg-Arg-7-amido-4-methylcoumarin (pH 7.5, 25°C, wild-type enzyme); Trypanosoma cruzi [Zhai 2018]
- 190 mM-1 s-1 for benzyloxycarbonyl-Arg-Arg-7-amido-4-methylcoumarin (pH 8.0, 25°C, wild-type enzyme); Trypanosoma cruzi [Zhai 2018]
- 1900 mM-1 s-1 for benzyloxycarbonyl-Phe-Arg-7-amido-4-methylcoumarin (pH 6.5, 25°C, wild-type enzyme); Trypanosoma cruzi [Zhai 2018]
- 200 mM-1 s-1 for benzyloxycarbonyl-Arg-Arg-7-amido-4-methylcoumarin (pH 9.0, 25°C, wild-type enzyme); Trypanosoma cruzi [Zhai 2018]
- 2100 mM-1 s-1 for benzyloxycarbonyl-Phe-Arg-7-amido-4-methylcoumarin (pH 7.0, 25°C, wild-type enzyme); Trypanosoma cruzi [Zhai 2018]
- 220 mM-1 s-1 for benzyloxycarbonyl-Arg-Arg-7-amido-4-methylcoumarin (pH 5.5, 25°C, wild-type enzyme); Trypanosoma cruzi [Zhai 2018]
- 23 mM-1 s-1 for benzyloxycarbonyl-Arg-Ala-7-amido-4-methylcoumarin (pH 7.5, 25°C, wild-type enzyme); Trypanosoma cruzi [Zhai 2018]
- 240 mM-1 s-1 for benzyloxycarbonyl-Arg-Arg-7-amido-4-methylcoumarin (pH 8.5, 25°C, wild-type enzyme); Trypanosoma cruzi [Zhai 2018]
- 250 mM-1 s-1 for benzyloxycarbonyl-Phe-Arg-7-amido-4-methylcoumarin (pH 3.5, 25°C, wild-type enzyme); Trypanosoma cruzi [Zhai 2018]
- 2600 mM-1 s-1 for benzyloxycarbonyl-Phe-Arg-7-amido-4-methylcoumarin (pH 8.0, 25°C, wild-type enzyme); Trypanosoma cruzi [Zhai 2018]
- 2600 mM-1 s-1 for benzyloxycarbonyl-Phe-Arg-7-amido-4-methylcoumarin (pH 9.0, 25°C, wild-type enzyme); Trypanosoma cruzi [Zhai 2018]
- 2700 mM-1 s-1 for benzyloxycarbonyl-Phe-Arg-7-amido-4-methylcoumarin (pH 7.5, 25°C, wild-type enzyme); Trypanosoma cruzi [Zhai 2018]
- 2700 mM-1 s-1 for benzyloxycarbonyl-Phe-Arg-7-amido-4-methylcoumarin (pH 8.5, 25°C, wild-type enzyme); Trypanosoma cruzi [Zhai 2018]
- 480 mM-1 s-1 for benzyloxycarbonyl-Arg-Arg-7-amido-4-methylcoumarin (pH 9.9, 25°C, wild-type enzyme); Trypanosoma cruzi [Zhai 2018]
- 5.9 mM-1 s-1 for benzyloxycarbonyl-Arg-Arg-7-amido-4-methylcoumarin (pH 4.1, 25°C, wild-type enzyme); Trypanosoma cruzi [Zhai 2018]
- 54 mM-1 s-1 for benzyloxycarbonyl-Arg-Arg-7-amido-4-methylcoumarin (pH 6.0, 25°C, wild-type enzyme); Trypanosoma cruzi [Zhai 2018]
- 560 mM-1 s-1 for benzyloxycarbonyl-Phe-Arg-7-amido-4-methylcoumarin (pH 4.4, 25°C, wild-type enzyme); Trypanosoma cruzi [Zhai 2018]
- 6 mM-1 s-1 for benzyloxycarbonyl-Arg-Arg-7-amido-4-methylcoumarin (pH 7.5, 25°C, mutant enzyme E208A); Trypanosoma cruzi [Zhai 2018]
- 680 mM-1 s-1 for benzyloxycarbonyl-Phe-Arg-7-amido-4-methylcoumarin (pH 4.1, 25°C, wild-type enzyme); Trypanosoma cruzi [Zhai 2018]
- 70 mM-1 s-1 for benzyloxycarbonyl-Arg-Arg-7-amido-4-methylcoumarin (pH 5.0, 25°C, wild-type enzyme); Trypanosoma cruzi [Zhai 2018]

Specific activity:
- 0.008-1.68 µmol/min/mg (4-nitroanilide derivatives); Trypanosoma cruzi [Cazzulo 1990]
- 0.1-3.77 µmol/min/mg (beta-naphthylamide derivatives); Trypanosoma cruzi [Cazzulo 1990]
- 84 µmol/min/mg; Trypanosoma cruzi [Alvarez 2002]

Function:
- evolution (the O-GlcNAc moieties constitute a common epitope between cruzipain and either myosin or other cardiac O-GlcNAc-containing proteins); Trypanosoma cruzi [Acosta 2011]
- malfunction (cruzain-deficient Trypanosoma cruzi rapidly activates host macrophages via NF-kB P65 and is unable to survive intracellularly within macrophages. No significant IL-12 expression occurs in macrophages infected with wild-type Trypanosoma cruzi and treated with lipopolysacchrides and brefeldin A, confirming impairment of macrophage activation pathways); Trypanosoma cruzi [Doyle 2011]
- metabolism (the enzyme is expressed by the protozoan parasite Trypanosoma cruzi during Chagas disease infection); Trypanosoma cruzi [Arafet 2015]
- physiological function (cruzipain promotes Trypanosoma cruzi adhesion to Rhodnius prolixus midgut); Trypanosoma cruzi [Uehara 2012]
- physiological function (infection with wild-type parasites appears to induce cruzain-mediated proteolysis of NF-kappaB P65 leading to unresponsiveness of the host macrophage during early 60 min of infection. This immune evasion mechanism may be critical for Trypaosoma cruzi survival during early natural infection with a low number of trypmastigotes. The signaling factor NF-kappaB P65 colocalizes with cruzain on the cell surface of intracellular wild-type parasites, and is proteolytically cleaved. Transcription factor NF-kappaB P65 is translocated to the nucleus and activated only in macrophages infected with cruzain-deficient parasites); Trypanosoma cruzi [Doyle 2011]
- physiological function (the enzyme is the etiological agent of Chagas disease); Trypanosoma cruzi [Cianni 2018]

Expression:
- up-regulated (the levels of cruzipain expression by wild-type parasites are enhanced after in vivo passage in Rhodnius prolixus); Trypanosoma cruzi [Uehara 2012]

Localisation:
- cell surface (the signaling factor NF-kB P65 colocalizes with cruzain on the cell surface of intracellular wild-type parasites); Trypanosoma cruzi [Doyle 2011]
- flagellar pocket; Trypanosoma cruzi [Scharfstein 2008]
- flagellar pocket (membrane bound compartments between nucleus and kinetoplast); Trypanosoma cruzi [SantAnna 2008]
- lysosome; Trypanosoma cruzi [Cazzulo 1997, SantAnna 2008, Acosta 2008, Acosta 2011, Uehara 2012]
- lysosome (isoform 1); Trypanosoma cruzi [Scharfstein 2008]

References:
[Alvarez 2002] Alvarez, V.; Parussini, F.; Aslund, L.; Cazzulo, J.J. Expression in insect cells of active mature cruzipain from Trypanosoma cruzi, containing its C-terminal domain (2002), Protein Expr. Purif., 26, 467-475.
[Alves 2001] Alves, L.C.; Melo, R.L.; Cezari, M.H.S.; Sanderson, S.J.; Mottram, J.C.; Coombs, G.H.; Juliano, L.; Juliano, M.A. Analysis of the S2 subsite specificities of the recombinant cysteine proteinases CPB of Leishmania mexicana, and cruzain of Trypanosoma cruzi, using fluorescent substrates containing non-natural basic amino acids (2001), Mol. Biochem. Parasitol., 117, 137-143.
[Cazzulo 1996] Cazzulo, J.J.; Bravo, M.; Raimond, A.; Engstroem, U.; Lindeberg, G.; Hellman, U. Hydrolysis of synthetic peptides by cruzipain, the major cysteine proteinase from Trypanosoma cruzi, provides evidence for self-processing and the possibility of more specific substrates for the enzyme (1996), Cell. Mol. Biol., 42, 691-696.
[Cazzulo 1990] Cazzulo, J.J.; Cazzulo Franke, M.C.; Martinez, J.; Franke de Cazzulo, B.M. Some kinetic properties of a cysteine proteinase (cruzipain) from Trypanosoma cruzi (1990), Biochim. Biophys. Acta, 1037, 186-191.
[Cazzulo 1997] Cazzulo, J.J.; Stoka, V.; Turk, V. Cruzipain, the major cysteine proteinase from the protozoan parasite Trypanosoma cruzi (1997), Biol. Chem., 378, 1-10.
[Eakin 1993] Eakin, A.E.; McGrath, M.E.; McKerrow, J.H.; Fletterick, R.J.; Craik, C.S. Production of crystallizable cruzain, the major cysteine protease from Trypanosoma cruzi (1993), J. Biol. Chem., 268, 6115-6118.
[Gillmor 1997] Gillmor, S.A.; Craik, C.S.; Fletterick, R.J. Structural determinants of specificity in the cysteine protease cruzain (1997), Protein Sci., 6, 1603-1611.
[Judice 2001] Judice, W.A.; Cezari, M.H.; Lima, A.P.; Scharfstein, J.; Chagas, J.R.; Tersariol, I.L.; Juliano, M.A.; Juliano, L. Comparison of the specificity, stability and individual rate constants with respective activation parameters for the peptidase activity of cruzipain and its recombinant form, cruzain, from Trypanosoma cruzi (2001), Eur. J. Biochem., 268, 6578-6586.
[Lima 2002] Lima, A.P.C.A.; Almeida, P.C.; Tersariol, I.L.S.; Schmitz, V.; Schmaier, A.H.; Juliano, L.; Hirata, I.Y.; Muller-Esterl, W.; Chagas, J.R.; Scharfstein, J. Heparan sulfate modulates kinin release by Trypanosoma cruzi through the activity of cruzipain (2002), J. Biol. Chem., 277, 5875-5881.
[Salvati 2001] Salvati, L.; Mattu, M.; Polticelli, F.; Tiberi, F.; Gradoni, L.; Venturini, G.; Bolognesi, M.; Ascenzi, P. Modulation of the catalytic activity of cruzipain, the major cysteine proteinase from Trypanosoma cruzi, by temperature and pH (2001), Eur. J. Biochem., 268, 3253-3258.
[Polticelli 2005] Polticelli, F.; Zaini, G.; Bolli, A.; Antonini, G.; Gradoni, L.; Ascenzi, P. Probing the cruzain S2 recognition subsite: a kinetic and binding energy calculation study (2005), Biochemistry, 44, 2781-2789.
[Judice 2004] Judice, W.A.; Puzer, L.; Cotrin, S.S.; Carmona, A.K.; Coombs, G.H.; Juliano, L.; Juliano, M.A. Carboxydipeptidase activities of recombinant cysteine peptidases. Cruzain of Trypanosoma cruzi and CPB of Leishmania mexicana (2004), Eur. J. Biochem., 271, 1046-1053.
[dos Reis 2006] dos Reis, F.C.; Judice, W.A.; Juliano, M.A.; Juliano, L.; Scharfstein, J.; Lima, A.P. The substrate specificity of cruzipain 2, a cysteine protease isoform from Trypanosoma cruzi (2006), FEMS Microbiol. Lett., 259, 215-220.
[Scharfstein 2008] Scharfstein, J.; Monteiro, A.C.; Schmitz, V.; Svensjoe, E. Angiotensin-converting enzyme limits inflammation elicited by Trypanosoma cruzi cysteine proteases: a peripheral mechanism regulating adaptive immunity via the innate kinin pathway (2008), Biol. Chem., 389, 1015-1024.
[Zanatta 2008] Zanatta, N.; Amaral, S.S.; Dos Santos, J.M.; de Mello, D.L.; Fernandes, L.d.a..S.; Bonacorso, H.G.; Martins, M.A.; Andricopulo, A.D.; Borchhardt, D.M. Convergent synthesis and cruzain inhibitory activity of novel 2-(N-benzylidenehydrazino)-4-trifluoromethyl-pyrimidines (2008), Bioorg. Med. Chem., 16, 10236-10243.
[SantAnna 2008] SantAnna, C.; Parussini, F.; Lourenco, D.; de Souza, W.; Cazzulo, J.J.; Cunha-e-Silva, N.L. All Trypanosoma cruzi developmental forms present lysosome-related organelles (2008), Histochem. Cell Biol., 130, 1187-1198.
[Acosta 2008] Acosta, D.M.; Arnaiz, M.R.; Esteva, M.I.; Barboza, M.; Stivale, D.; Orlando, U.D.; Torres, S.; Laucella, S.A.; Couto, A.S.; Duschak, V.G. Sulfates are main targets of immune responses to cruzipain and are involved in heart damage in BALB/c immunized mice (2008), Int. Immunol., 20, 461-470.
[Fricker 2008] Fricker, S.P.; Mosi, R.M.; Cameron, B.R.; Baird, I.; Zhu, Y.; Anastassov, V.; Cox, J.; Doyle, P.S.; Hansell, E.; Lau, G.; Langille, J.; Olsen, M.; Qin, L.; Skerlj, R.; Wong, R.S.; Santucci, Z.; McKerrow, J.H. Metal compounds for the treatment of parasitic diseases (2008), J. Inorg. Biochem., 102, 1839-1845.
[Acosta 2011] Acosta, D.M.; Soprano, L.L.; Ferrero, M.; Landoni, M.; Esteva, M.I.; Couto, A.S.; Duschak, V.G. A striking common O-linked N-acetylglucosaminyl moiety between cruzipain and myosin (2011), Parasite Immunol., 33, 363-370.
[Doyle 2011] Doyle, P.S.; Zhou, Y.M.; Hsieh, I.; Greenbaum, D.C.; McKerrow, J.H.; Engel, J.C. The Trypanosoma cruzi protease cruzain mediates immune evasion (2011), PLoS Pathog., 7, e1002139.
[Uehara 2012] Uehara, L.A.; Moreira, O.C.; Oliveira, A.C.; Azambuja, P.; Lima, A.P.; Britto, C.; dos Santos, A.L.; Branquinha, M.H.; dAvila-Levy, C.M. Cruzipain promotes Trypanosoma cruzi adhesion to Rhodnius prolixus midgut (2012), PLoS Negl. Trop. Dis., 6, e1958.
[Arafet 2015] Arafet, K.; Ferrer, S.; Moliner, V. First quantum mechanics/molecular mechanics studies of the inhibition mechanism of cruzain by peptidyl halomethyl ketones (2015), Biochemistry, 54, 3381-3391 .
[Zhai 2018] Zhai, X.; Meek, T.D. Catalytic mechanism of cruzain from Trypanosoma cruzi as determined from solvent kinetic isotope effects of steady-state and pre-steady-state kinetics (2018), Biochemistry, 57, 3176-3190 .
[Cianni 2018] Cianni, L.; Sartori, G.; Rosini, F.; De Vita, D.; Pires, G.; Lopes, B.R.; Leitao, A.; Burtoloso, A.C.B.; Montanari, C.A. Leveraging the cruzain S3 subsite to increase affinity for reversible covalent inhibitors (2018), Bioorg. Chem., 79, 285-292 .
[Herrera-Mayorga 2019] Herrera-Mayorga, V.; Lara-Ramirez, E.E.; Chacon-Vargas, K.F.; Aguirre-Alvarado, C.; Rodriguez-Paez, L.; Alcantara-Farfan, V.; Cordero-Martinez, J.; Nogueda-Torres, B.; Reyes-Espinosa, F.; Bocanegra-Garcia, V.; Rivera, G. Structure-based virtual screening and in vitro evaluation of new Trypanosoma cruzi cruzain inhibitors (2019), Int. J. Mol. Sci., 20, E1742 .